# SLC7A6
Organism: Homo sapiens
Protein name: Y+L amino acid transporter 2

Ligands in cell-cell communication lists:
1. L-Glutamine: listed by MEBOCOST; metabolite transporter; PMID 26724577